Chlordecone
Pocillopora damicornis, Comparative Toxicogenomics Database, MeSH D007631

Chlordecone affects the expression of mRNA:
- CAT, CTSD, CTSL, TNF, TNFR (PMID 29268177)
